KIR3DL1: innate immunity interactions
Curated in InnateDB. Organism: Homo sapiens.

ATF1 physically associates with KIR3DL1 promoter (physical association). electrophoretic mobility supershift assay, natural killer cell, acute lymphoblastic leukemia cell line, PMID 16818466
CREB1 physically associates with KIR3DL1 promoter (physical association). electrophoretic mobility supershift assay, natural killer cell, acute lymphoblastic leukemia cell line, PMID 16818466
EFNA2 physically associates with KIR3DL1 promoter (physical association). electrophoretic mobility supershift assay, natural killer cell, acute lymphoblastic leukemia cell line, PMID 16818466
GABPA physically associates with KIR3DL1 promoter (physical association). electrophoretic mobility supershift assay, natural killer cell, acute lymphoblastic leukemia cell line, PMID 16818466
KIR3DL1 physically associates with HLA-A (physical association). anti tag coimmunoprecipitation, natural killer cell, peripheral blood, PMID 21115737
KIR3DL1 physically associates with PTPN11 (physical association). anti bait coimmunoprecipitation, natural killer cell, lyphoma cell line, PMID 15187115
KIR3DL1 physically associates with PTPN6 (physical association). anti bait coimmunoprecipitation, natural killer cell, lyphoma cell line, PMID 15187115
RUNX2 physically associates with KIR3DL1 promoter (physical association). electrophoretic mobility supershift assay, natural killer cell, acute lymphoblastic leukemia cell line, PMID 22467658
RUNX3 physically associates with KIR3DL1 promoter (physical association; RUNX3 DNA). electrophoretic mobility supershift assay, natural killer cell, acute lymphoblastic leukemia cell line, PMID 22467658
SP1 physically associates with KIR3DL1 promoter (physical association). electrophoretic mobility supershift assay, natural killer cell, acute lymphoblastic leukemia cell line, PMID 16818466
YY1 physically associates with KIR3DL1 promoter (physical association). electrophoretic mobility supershift assay, natural killer cell, acute lymphoblastic leukemia cell line, PMID 16818466